DUSP7 (Homo sapiens): relations recorded in Comparative Toxicogenomics Database

DUSP7 is affected by (-)-epigallocatechin 3-gallate [PMID 22079256]; 17beta-estradiol [PMID 31614463]; 2-palmitoylglycerol [PMID 37199045]; Arsenic Trioxide [PMID 20458559]; Lactic Acid [PMID 30851411]; Licochalcone B [PMID 33647349]; N(alpha)-methyl-L-tryptophan [PMID 31054353]; S-(1,2-dichlorovinyl)-L-cysteine [PMID 35811015]; acrolein [PMID 32699268]; aflatoxin B1 [PMID 22100608]; alpha-pinene [PMID 32699268]; ampicillin [PMID 21632981]; aristolochic acid A [PMID 33212167]; benzo[a]pyrene [PMID 27901495, 32234424]; calcitriol [PMID 21592394]; cisplatin [PMID 27594783]; cobalt dichloride [PMID 19320972]; copper(II) sulfate [PMID 19549813]; diazinon [PMID 22964155]; dicrotophos [PMID 28302478]; doxorubicin [PMID 29803840]; folic acid [PMID 21867686]; lipopolysaccharide [PMID 35811015]; nickel atom [PMID 23195993]; ozone [PMID 32699268].
DUSP7 is affected by paracetamol [PMID 29067470, 33387578]; potassium chromate [PMID 22079256]; silicon dioxide [PMID 25895662]; sodium arsenite [PMID 29301061, 34032870]; sunitinib [PMID 31533062]; testosterone [PMID 21592394]; thimerosal [PMID 27188386]; urethane [PMID 28818685]; valproic acid [PMID 21427059, 23179753, 29154799]; volatile organic compound [PMID 32699268].